atractylodin
Mus musculus, Comparative Toxicogenomics Database, MeSH C106914

Interactions in context:
- atractylodin inhibits the reaction [Ovalbumin results in increased expression of CXCL15 mRNA] (PMID 34152691)
- atractylodin inhibits the reaction [Ovalbumin results in increased expression of FN1 protein] (PMID 34152691)
- atractylodin inhibits the reaction [Ovalbumin results in increased phosphorylation of IKBKB protein] (PMID 34152691)
- atractylodin inhibits the reaction [Ovalbumin results in increased expression of IL6 mRNA] (PMID 34152691)
- atractylodin inhibits the reaction [Ovalbumin results in increased expression of MUC5AC mRNA] (PMID 34152691)
- atractylodin inhibits the reaction [Ovalbumin results in increased phosphorylation of NFKBIA protein] (PMID 34152691)
- atractylodin inhibits the reaction [Ovalbumin results in increased phosphorylation of and affects the localization of RELA protein] (PMID 34152691)

Effects on cell and tissue processes:
- atractylodin inhibits the reaction [Ovalbumin results in increased inflammatory response], in Bronchioles (PMID 34152691)
